The bacterial C-P lyase complex catalyzes the complex biochemical pathway for the metabolism of phosphonates and these transformations are illustrated in
Subunit Interactions within the Carbon-Phosphorus Lyase Complex from Escherichia coli. Zhongjie Ren, et al. Biochemistry. ;54(21):3400-3411. PMC4480679, SF1

The bacterial C-P lyase complex catalyzes the complex biochemical pathway for the metabolism of phosphonates and these transformations are illustrated in . In bacteria such as Escherichia coli, the catalytic machinery for the C-P lyase complex is governed by an operon of 14 genes (phnCDEFGHIJKLMNOP) that is up-regulated by the PhoR/PhoB two-component signaling system (). Four of the expressed proteins (PhnC, PhnD, PhnE, and PhnF) are necessary as regulatory or transport proteins (, ). Seven of the proteins (PhnG through PhnM) are critical for the enzymatic steps during the conversion of organophosphonates to phosphate () and three enzymes (PhnN, PhnO, and PhnP) catalyze auxiliary reactions (-).
